Organism: Homo sapiens
Source: UniProt tissue, tissue

Members (323):
1. AAAS, ABCA7, ADCY2, ADNP, AFAP1L1, AGTR2, AMPD2, ANO10, ANOS1, AP2A1, APTX, ASIC2, ATP2B3, ATP8A2, ATP8B2, ATXN1L, ATXN2, AZIN2, B3GNT4, B3GNT5, B3GNT8, BDNF, BDP1, BEX1, BEX2, BHLHE22, C1GALT1C1, C20orf203, C9orf72, CABP1, CACNA1A, CACNA1B, CACNA1C, CACNA1G, CACNA2D4, CACNB4, CADM3, CADPS, CADPS2, CAMTA1, CASR, CBLN1, CCNG2, CDH13, CDH15, CDH6, CEACAM19, CELF4, CEP55, CFAP276
2. CGGBP1, CGNL1, CGRRF1, CHD1, CHD5, CHMP2B, CHRDL1, CHST8, CLOCK, CNTN3, CNTN4, CNTN5, CNTN6, CPLX1, CPLX2, CREG2, CRHR1, CRTAM, CRTC1, CSMD1, CSMD2, CSMD3, CSPP1, CWF19L1, CXCR4, CYP26B1, CYP2U1, CYP4X1, DAO, DARS1, DDHD1, DDO, DDRGK1, DGKI, DHX16, DKK4, DNAJB2, DNAJC6, DOCK6, DOK6, DRD4, DYM, EAPP, ECEL1, EDNRA, EEF1D, ELOVL5, ELP3, ERBB4, ERVK11-1
3. ESYT2, ESYT3, FAT2, FGD4, FGF12, FGF20, FMR1, FOLR1, FSD1, FZD10, GABBR2, GALNT12, GALNT13, GALNT14, GALNT15, GALNT9, GLI1, GPR173, GPR22, GPR27, GPR87, GPRIN2, GRIK2, GRIN2C, GRM4, GRM7, GUCY1B1, HCN4, HIC2, HID1, HMGCR, HS3ST5, HSD17B8, HTR2B, ICMT, IGFL2, IGFL3, IGFL4, IGHMBP2, IL15RA, IL1RAPL2, ISCA1, ITM2C, ITPK1, KALRN, KCNAB3, KCNB1, KCND1, KCND2, KCND3
4. KCNJ6, KCNK1, KCNK10, KCNK9, KCNMB4, KCNQ5, KCTD11, KCTD21, KCTD6, KIAA0319, KIAA0513, KLK7, KLK9, KMT2B, KMT2E, LHX5, LMBR1L, LRRK2, LSAMP, LUC7L3, MAB21L1, MAPK10, MAPK8IP2, MCHR2, MEIS1, MEPCE, MINPP1, MLXIPL, MSRA, MSRB2, MYCNOS, MYH10, MYRF, NCALD, NDE1, NDFIP1, NEK11, NEXMIF, NFATC1, NHLRC1, NMNAT2, NMUR1, NOVA1, NPBWR1, NPTN, NRG2, OCIAD1, OSTN, PATE2, PATJ
5. PCDH15, PCDH19, PCSK6, PDE10A, PDE9A, PIANP, PIK3R5, PJA1, PLA2G3, PLA2G4B, PLCH1, PLXNB3, PMCH, PMPCA, PMS2P1, PMS2P2, POMGNT2, PORCN, POU5F1, POU6F1, PPP1R17, PRAF2, PRUNE2, PTH2, PUM1, PUM2, QRFP, RASGRP1, RBM11, RBM4, RC3H1, REPS2, REST, RGS17, RGS4, RGS9, RHBDF1, RIC3, RIMS2, RNF220, RNGTT, RORA, RSRC1, RWDD3, RXFP3, RYR3, SALL3, SAMD9L, SCN1B, SELENOI
6. SERAC1, SHANK3, SHC3, SHROOM4, SIGLEC9, SKOR2, SLC17A7, SLC17A8, SLC1A3, SLC1A6, SLC29A1, SLC29A4, SLC30A6, SLC35B2, SLC6A19, SLC6A5, SLC6A7, SORL1, SPDYA, SPG11, SPRY3, SPTBN5, SRGAP2C, SRR, SRRM4, SSTR2, SSTR5, STMN1, SULT4A1, SUSD4, SVEP1, SYNE1, SYTL1, TAAR1, TAAR3P, TAAR6, TAGLN3, TAS2R14, TBC1D23, TDP1, TDP2, TENT2, TIAM2, TM4SF20, TMEM126A, TMEM200A, TMEM25, TMEM266, TMEM47, TMIGD2
7. TOR1A, TRAPPC14, TRPC5, TRPM3, TTLL7, TUBB4A, UBE2K, UGP2, ULK3, UNC80, UQCRC1, USP45, VPS41, WDR19, WDR73, WDR81, ZDHHC17, ZIC1, ZNF131, ZNF423, ZNF592, ZNF653, ZZEF1

Category: Cerebellum